phospholipids as signalling intermediaries
Signed pathway graph from BioCarta. Organism: Homo sapiens.

- GTP activates or gives rise to (+) HRAS; RAC1; GDP
- RAC1 activates or gives rise to (+) RAC1; GDP
- RAC1 promotes (+) chemotaxis (process); actin filament organization (process)
- HRAS activates or gives rise to (+) RAF1; HRAS; GDP
- RAF1 activates or gives rise to (+) MAP2K1
- ASAH1 activates or gives rise to (+) S1P
- EDG1/G-beta/G-gamma/G-alpha-i activates or gives rise to (+) S1P/EDG1/G-beta/G-gamma/G-alpha-i
- PDGF/PDGF R is a complex of PDGFRA, PDGFA
- PDGF/PDGF/PDGF R/PDGF R is a complex of PDGF/PDGF R
- PDGF/PDGF/PDGF R/PDGF R activates or gives rise to (+) SPHK1
- PIP2 activates or gives rise to (+) PIP3
- PMA activates or gives rise to (+) PKC
- PKC activates or gives rise to (+) SPHK1
- SKIP inhibits (-) SPHK1
- SPHK1 activates or gives rise to (+) S1P
- SM activates or gives rise to (+) S1P
- Sphingoid activates or gives rise to (+) S1P
- sphingomyelin activates or gives rise to (+) S1P
- S1P activates or gives rise to (+) S1P; S1P/EDG1/G-beta/G-gamma/G-alpha-i
- S1P/EDG1/G-beta/G-gamma/G-alpha-i activates or gives rise to (+) GDP; PIK3C2G; SRC; ADCY1; SHC/GRB2/SOS-1; PI3K
- PI3K activates or gives rise to (+) PIP3
- PI3K promotes (+) lamellipodium assembly (process)
- PIP3 activates or gives rise to (+) PDPK1
- PDPK1 activates or gives rise to (+) AKT1
- AKT1 activates or gives rise to (+) S1P/EDG1/G-beta/G-gamma/G-alpha-i
- SHC/GRB2/SOS-1 activates or gives rise to (+) GDP
- SRC activates or gives rise to (+) K+
- PIK3C2G activates or gives rise to (+) PTK2
- PTK2 activates or gives rise to (+) integrin alpha V/integrin beta 3
- MAPK1 activates or gives rise to (+) MAPK1; MAPK3
- MAPK1 promotes (+) cell survival (process); cell proliferation (process)
- MAP2K1 activates or gives rise to (+) MAPK3; MAP2K2
- MAP2K2 activates or gives rise to (+) MAPK3; MAP2K2; MAP2K1
- MAPK3 activates or gives rise to (+) MAPK1
- MAPK3 promotes (+) cell survival (process); cell proliferation (process)

Genes (19): ADCY1, AKT1, ASAH1, GRB2, HRAS, MAP2K1, MAP2K2, MAPK1, MAPK3, PDGFA, PDGFRA, PDPK1, PIK3C2G, PRRT2, PTK2, RAC1, RAF1, SPHK1, SRC